SMTN (smoothelin)
Signalling relations curated in SPIKE. Organism: Homo sapiens.

Interacts with: ACTA1 (IP) [PMID 16189514]; BRMS1 (Y2H) [PMID 17145710]